Data on one enzyme class from the literature (BRENDA) (part 25 of 27)
Substrates and products in Cavia porcellus: glutathione + 4-nitrobenzyl chloride -> ? [Hayakawa 1977]; glutathione + indomethane -> ? [Hayakawa 1977]; glutathione + naphthalene oxide -> ? [Hayakawa 1977]; glutathione + styrene oxide -> ? [Hayakawa 1977]; RX + glutathione -> HX + R-S-glutathione (RX: R: aliphatic, aromatic or heterocyclic, X: sulfate, nitrite or halide, enzyme also catalyzes: the addition of aliphatic epoxides and arene oxides to glutathione, the reduction of polyol nitrate by glutathione to polyol and nitrite, certain isomerization reactions and disulfide interchange) [Hayakawa 1977]
Inhibitors (-) in Cavia porcellus: epichlorohydrin (3 mM, competitive) [Hayakawa 1977]; guanidine hydrochloride (denaturation at 6 M) [Hayakawa 1977]; naphthalene oxide (0.09 mM, competitive) [Hayakawa 1977]
Ki in Cavia porcellus: 0.037 mM for naphthalene oxide [Hayakawa 1977]; 1.49 mM for epichlorohydrin [Hayakawa 1977]
Source tissue in Cavia porcellus: liver [Hayakawa 1977]
Subunits in Cavia porcellus: dimer (2 * 25000, SDS-PAGE) [Hayakawa 1977]
Molecular weight in Cavia porcellus: 25000 Da (2 * 25000, SDS-PAGE) [Hayakawa 1977]; 45000-47000 Da (sedimentation equilibrium analysis, gel filtration) [Hayakawa 1977]
Substrates and products in Acipenser transmontanus: glutathione + 1-chloro-2,4-dinitrobenzene -> chloride + 2,4-dinitrophenyl-glutathione [Donham 2005a]; glutathione + ethacrynic acid -> ? [Donham 2005a]
Specific activity in Acipenser transmontanus: 68.5 µmol/min/mg (purified GST, substrate 1-chloro-2,4-dinitrobenzene) [Donham 2005a]; 77.7 µmol/min/mg (purified GST, substrate ethacrynic acid) [Donham 2005a]
Localisation in Acipenser transmontanus: cytosol [Donham 2005a]
Source tissue in Acipenser transmontanus: liver [Donham 2005a]
Subunits in Acipenser transmontanus: x * 25348-25528, alpha class isozyme, mass spectrometry, x * 23548, pi class isozyme, MALDI-TOF mass spectrometry, x * 26027, mu class isozyme, MALDI-TOF mass spectrometry [Donham 2005a]; isozymes identification by nanospray liquid chromatographytandem mass spectrometry, peptide mass mapping, and MS/MS sequencing, overview [Donham 2005a]
Molecular weight in Acipenser transmontanus: 23548 Da (x * 25348-25528, alpha class isozyme, mass spectrometry, x * 23548, pi class isozyme, MALDI-TOF mass spectrometry, x * 26027, mu class isozyme, MALDI-TOF mass spectrometry) [Donham 2005a]; 26027 Da (x * 25348-25528, alpha class isozyme, mass spectrometry, x * 23548, pi class isozyme, MALDI-TOF mass spectrometry, x * 26027, mu class isozyme, MALDI-TOF mass spectrometry) [Donham 2005a]
pH optimum in Acipenser transmontanus: 6.5 (assay at) [Donham 2005a]
Temperature optimum in Acipenser transmontanus: 25 °C (assay at) [Donham 2005a]
Purification in Acipenser transmontanus: native isozymes by affinity chromatography and gel filtration or electrophoresis [Donham 2005a]
Substrates and products in Aspergillus nidulans: cumene hydroperoxide + glutathione -> ? [Sato 2009]; ethacrynic acid + glutathione -> ? [Sato 2009]; glutathione + 1-chloro-2,4-dinitrobenzene -> S-(2,4-dinitrophenyl)glutathione + HCl [Sato 2009]; 1,2-dichloro-4-nitrobenzene and ethacrynic acid are no substrates [Sato 2009]
KM in Aspergillus nidulans: 0.032 mM for glutathione [Sato 2009]
Specific activity in Aspergillus nidulans: 0.0076 µmol/min/mg (recombinant enzyme, substrate 1-chloro-2,4-dinitrobenzene) [Sato 2009]; 0.09 µmol/min/mg (recombint enzyme, substrate cumene hydroperoxide) [Sato 2009]
Expression in Aspergillus nidulans: up-regulated (glutathione S-transferase is upregulated 2.6fold in a glutathione reductase depleted glrA-deletion strain, overview) [Sato 2009]
Subunits in Aspergillus nidulans: dimer (2 * 25000, recombinant enzyme, SDS-PAGE) [Sato 2009]
Molecular weight in Aspergillus nidulans: 25000 Da (2 * 25000, recombinant enzyme, SDS-PAGE) [Sato 2009]; 51000 Da (recombinant enzyme, gel filtration) [Sato 2009]
Cloning in Aspergillus nidulans: gene gstB, quantitative PCR enzyme expression analysis in wild-type and glrA-deletion DGR1 mutant strain [Sato 2009]
Substrates and products in Saccharomyces cerevisiae: glutathione + 1-chloro-2,4-dinitrobenzene -> S-(2,4-dinitrophenyl)glutathione + HCl [Zhang 2008]
Activators (+) in Saccharomyces cerevisiae: dithiothreitol (1 mM dithiothreitol stimulates activity of the Ure2p mutant A122C) [Zhang 2008]
KM in Saccharomyces cerevisiae: 0.7 mM for glutathione (Ure2p mutant A122C, at 25°C and pH 8.0, in the presence of 1 mM dithiothreitol) [Zhang 2008]; 5.8 mM for glutathione (Ure2p mutant N124V, at 25°C and pH 8.0) [Zhang 2008]; 7.2 mM for 1-chloro-2,4-dinitrobenzene (Ure2p mutant A122C, at 25°C and pH 8.0, in the presence of 1 mM dithiothreitol) [Zhang 2008]; 29.2 mM for 1-chloro-2,4-dinitrobenzene (Ure2p mutant N124V, at 25°C and pH 8.0) [Zhang 2008]
kcat in Saccharomyces cerevisiae: 0.3 s-1 for glutathione (Ure2p mutant A122C, at 25°C and pH 8.0, in the presence of 1 mM dithiothreitol) [Zhang 2008]; 1.7 s-1 for glutathione (Ure2p mutant N124V, at 25°C and pH 8.0) [Zhang 2008]
Variants in Saccharomyces cerevisiae: A122C (the single-site mutation A122C and N124A/V (but not N124S/Y/C) restores the GST activity of Ure2p protein toward 1-chloro-2,4-dinitrobenzene, while causing a substantial reduction in glutathione peroxidase activity) [Zhang 2008]; N124V (the single-site mutation A122C and N124A/V (but not N124S/Y/C) restores the GST activity of Ure2p protein toward 1-chloro-2,4-dinitrobenzene, while causing a substantial reduction in glutathione peroxidase activity) [Zhang 2008]
Temperature optimum in Saccharomyces cerevisiae: 30 °C (Ure2p mutant A122C) [Zhang 2008]; 42 °C (Ure2p mutant N124V) [Zhang 2008]
Substrates and products in Dermanyssus gallinae: 1-chloro-2,4-dinitrobenzene + glutathione -> S-(2,4-dinitrophenyl)glutathione + HCl (isoform GST-1 is 18.3times more active than GST-2 and 26.8times more active than GST-3) [Bartley 2015]
Inhibitors (-) in Dermanyssus gallinae: 4-nitrobenzyl chloride (50.8% inhibition of isoform GST-1 at 1 mM, 18.1% inhibition of isoform GST-2 at 1 mM, 33.3% inhibition of isoform GST-3 at 1 mM) [Bartley 2015]; abamectin (17% inhibition of isoform GST-1 at 0.1 mM) [Bartley 2015]; isoforms GST-2 and GST-3 are not inhibited by permethrin and abamectin. Isoforms GST-1, GST-2, and GST3 are not inhibited by spinosad [Bartley 2015]; permethrin (35% inhibition of isoform GST-1 at 0.1 mM) [Bartley 2015]; phoxim (56% inhibition of isoform GST-1 at 0.1 mM, 14.8% inhibition of isoform GST-2 at 0.1 mM, 20.6% inhibition of isoform GST-3 at 0.1 mM) [Bartley 2015]
Function in Dermanyssus gallinae: metabolism (the enzyme isoforms play important roles in the detoxification of pesticides) [Bartley 2015]
Cloning in Dermanyssus gallinae: expressed in Escherichia coli BL21-CodonPlus (DE3)-RIL cells [Bartley 2015]
Purification in Dermanyssus gallinae: affinity column chromatography [Bartley 2015]
Substrates and products in Apis mellifera: glutathione + 1-chloro-2,4-dinitrobenzene -> chloride + 2,4-dinitrophenyl-glutathione (substrate specificity of enzyme from bees of different subspecies differ, overview) [Diao 2006]
Specific activity in Apis mellifera: 0.4 µmol/min/mg (21th day of adulthood, worker bee) [Diao 2006]
Localisation in Apis mellifera: cytosol (mainly) [Diao 2006]
Source tissue in Apis mellifera: abdomen (without midgut) [Diao 2006]; head [Diao 2006]; midgut (mainly) [Diao 2006]; tissue distribution, overview, developmental enzyme expression, during the life span of worker bees, enzymes activities fluctuate between 0.2 and 0.4 U/mg from the first day to 20th day and reach a peak on day 21 of adulthood [Diao 2006]; thorax [Diao 2006]
pH optimum in Apis mellifera: 6.5 (assay at) [Diao 2006]
Temperature optimum in Apis mellifera: 25 °C (assay at) [Diao 2006]
Substrates and products in Phytophthora infestans: the recombinant enzyme shows no activity with 1-chloro-2,4-dinitrobenzene, but is highly active with 9(S)-hydroperoxy-(10E,12Z,15Z)-octadecatrienoic acid, cumene hydroperoxide, and other hydroperoxide substrates as glutathione peroxidase, EC 1.11.1.9, overview [Bryant 2006]
KM in Phytophthora infestans: kinetics of glutathione peroxidase activity, EC 1.11.1.9, overview [Bryant 2006]
Source tissue in Phytophthora infestans: wide tissue distribution of enzyme expression, overview [Bryant 2006]
Subunits in Phytophthora infestans: dimer (2 * 25452, recombinant isozyme GSTT1, mass spectrometry and SDS-PAGE) [Bryant 2006]
Molecular weight in Phytophthora infestans: 25452 Da (2 * 25452, recombinant isozyme GSTT1, mass spectrometry and SDS-PAGE) [Bryant 2006]; 46000 Da (recombinant isozyme GSTT1, gel filtration) [Bryant 2006]
Thermal stability in Phytophthora infestans: 57 °C (10 min, purified recombinant enzyme, stable) [Bryant 2006]; 67 °C (10 min, purified recombinant enzyme, complete inactivation) [Bryant 2006]
Cloning in Phytophthora infestans: gene gstt1, DNA and amino acid sequence determination and analysis, expression in Escherichia coli [Bryant 2006]
Purification in Phytophthora infestans: recombinant isozyme GSTT1 from Escherichia coli [Bryant 2006]
Substrates and products in Canis lupus familiaris: glutathione + 1-chloro-2,4-dinitrobenzene -> chloride + 2,4-dinitrophenyl-glutathione [Cannady 2006]; glutathione + cryptophycin 52 -> ? (conjugation with the R-stereoisomer) [Cannady 2006]; glutathione + cryptophycin 53 -> ? (conjugation with the S-stereoisomer) [Cannady 2006]
KM in Canis lupus familiaris: kinetics, single-enzyme Michaelis-Menten model [Cannady 2006]
Specific activity in Canis lupus familiaris: 0.146 µmol/min/mg [Cannady 2006]
Localisation in Canis lupus familiaris: cytosol [Cannady 2006]
Source tissue in Canis lupus familiaris: commercial preparation (liver enzyme) [Cannady 2006]; liver (commercial enzyme preparation) [Cannady 2006]
pH optimum in Canis lupus familiaris: 7.4 (assay at) [Cannady 2006]
Temperature optimum in Canis lupus familiaris: 37 °C (assay at) [Cannady 2006]
Inhibitors (-) in Micromelalopha troglodyta: chlorpyrifos [Tang 2008]; fipronil [Tang 2008]; lambda-cyhalothrin [Tang 2008]; profenofos [Tang 2008]; quercetin [Tang 2008]; Tannic acid [Tang 2008]
Source tissue in Micromelalopha troglodyta: fat body [Tang 2008]; head [Tang 2008]; integument [Tang 2008]; midgut [Tang 2008]
Substrates and products in Paragonimus westermani: glutathione + 1-chloro-2,4-dinitrobenzene -> S-(2,4-dinitrophenyl)glutathione + HCl [Kim 2007]; glutathione + trans-4-phenyl-3-butene-2-one -> ? [Kim 2007]; no activity towards bromosulphophthalein, 1,2-dichloro-4-nitrobenzene, ethacrynic acid, 1,2-epoxy-2(p-nitrophenoxy) propane, trans-non-2-enal, and hexa-2,4-dienal [Kim 2007]
Specific activity in Paragonimus westermani: 40 µmol/min/mg (using trans-4-phenyl-3-butene-2-one as a substrate) [Kim 2007]; 325 µmol/min/mg (using 1-chloro-2,4-dinitrobenzene as a substrate) [Kim 2007]
Molecular weight in Paragonimus westermani: 25100 Da (estimated from amino acid sequence) [Kim 2007]; 30000 Da (His-tagged recombinant enzyme, SDS-PAGE) [Kim 2007]
pI in Paragonimus westermani: 5.7 (estimated from amino acid sequence) [Kim 2007]
Cloning in Paragonimus westermani: expressed in Escherichia coli BL21(DE3)pLysS cells [Kim 2007]
Purification in Paragonimus westermani: Ni-NTA affinity column chromatography [Kim 2007]
Substrates and products in Caretta caretta: 4-nitrobenzyl chloride + glutathione -> S-(4-nitrobenzyl)glutathione + HCl [Richardson 2009]; DELTA5-androstene-3,17-dione + glutathione -> ? [Richardson 2009]; ethacrynic acid + glutathione -> ? [Richardson 2009]; glutathione + 1-chloro-2,4-dinitrobenzene -> S-(2,4-dinitrophenyl)glutathione + HCl [Richardson 2009]
KM in Caretta caretta: 0.172 mM for glutathione (pH 7.2, 25°C) [Richardson 2009]; 0.269 mM for 1-chloro-2,4-dinitrobenzene (pH 7.2, 25°C) [Richardson 2009]
kcat/KM in Caretta caretta: 5.72 mM-1 s-1 for 1-chloro-2,4-dinitrobenzene (pH 7.2, 25°C) [Richardson 2009]; 7.52 mM-1 s-1 for glutathione (pH 7.2, 25°C) [Richardson 2009]
Localisation in Caretta caretta: cytosol [Richardson 2009]
Source tissue in Caretta caretta: liver [Richardson 2009]
pH optimum in Caretta caretta: 7.2 (assay at) [Richardson 2009]
Temperature optimum in Caretta caretta: 25 °C (assay at) [Richardson 2009]
Substrates and products in Chelonia mydas: 4-nitrobenzyl chloride + glutathione -> S-(4-nitrobenzyl)glutathione + HCl [Richardson 2009]; DELTA5-androstene-3,17-dione + glutathione -> ? [Richardson 2009]; ethacrynic acid + glutathione -> ? [Richardson 2009]; glutathione + 1-chloro-2,4-dinitrobenzene -> S-(2,4-dinitrophenyl)glutathione + HCl [Richardson 2009]
KM in Chelonia mydas: 0.163 mM for glutathione (pH 7.2, 25°C) [Richardson 2009]; 0.547 mM for 1-chloro-2,4-dinitrobenzene (pH 7.2, 25°C) [Richardson 2009]
kcat/KM in Chelonia mydas: 3.24 mM-1 s-1 for 1-chloro-2,4-dinitrobenzene (pH 7.2, 25°C) [Richardson 2009]; 7.7 mM-1 s-1 for glutathione (pH 7.2, 25°C) [Richardson 2009]
Localisation in Chelonia mydas: cytosol [Richardson 2009]
Source tissue in Chelonia mydas: liver [Richardson 2009]
pH optimum in Chelonia mydas: 7.2 (assay at) [Richardson 2009]
Temperature optimum in Chelonia mydas: 25 °C (assay at) [Richardson 2009]
Substrates and products in Eretmochelys imbricata: 4-nitrobenzyl chloride + glutathione -> S-(4-nitrobenzyl)glutathione + HCl [Richardson 2009]; DELTA5-androstene-3,17-dione + glutathione -> ? [Richardson 2009]; ethacrynic acid + glutathione -> ? [Richardson 2009]; glutathione + 1-chloro-2,4-dinitrobenzene -> S-(2,4-dinitrophenyl)glutathione + HCl [Richardson 2009]
KM in Eretmochelys imbricata: 0.122 mM for glutathione (pH 7.2, 25°C) [Richardson 2009]; 0.455 mM for 1-chloro-2,4-dinitrobenzene (pH 7.2, 25°C) [Richardson 2009]
kcat/KM in Eretmochelys imbricata: 2.02 mM-1 s-1 for 1-chloro-2,4-dinitrobenzene (pH 7.2, 25°C) [Richardson 2009]; 6.16 mM-1 s-1 for glutathione (pH 7.2, 25°C) [Richardson 2009]
Localisation in Eretmochelys imbricata: cytosol [Richardson 2009]
Source tissue in Eretmochelys imbricata: liver [Richardson 2009]
pH optimum in Eretmochelys imbricata: 7.2 (assay at) [Richardson 2009]
Temperature optimum in Eretmochelys imbricata: 25 °C (assay at) [Richardson 2009]
Substrates and products in Lepidochelys olivacea: 4-nitrobenzyl chloride + glutathione -> S-(4-nitrobenzyl)glutathione + HCl [Richardson 2009]; DELTA5-androstene-3,17-dione + glutathione -> ? [Richardson 2009]; ethacrynic acid + glutathione -> ? [Richardson 2009]; glutathione + 1-chloro-2,4-dinitrobenzene -> S-(2,4-dinitrophenyl)glutathione + HCl [Richardson 2009]
KM in Lepidochelys olivacea: 0.225 mM for glutathione (pH 7.2, 25°C) [Richardson 2009]; 0.373 mM for 1-chloro-2,4-dinitrobenzene (pH 7.2, 25°C) [Richardson 2009]
kcat/KM in Lepidochelys olivacea: 4.16 mM-1 s-1 for 1-chloro-2,4-dinitrobenzene (pH 7.2, 25°C) [Richardson 2009]; 4.68 mM-1 s-1 for glutathione (pH 7.2, 25°C) [Richardson 2009]
Localisation in Lepidochelys olivacea: cytosol [Richardson 2009]
Source tissue in Lepidochelys olivacea: liver [Richardson 2009]
pH optimum in Lepidochelys olivacea: 7.2 (assay at) [Richardson 2009]
Temperature optimum in Lepidochelys olivacea: 25 °C (assay at) [Richardson 2009]
Substrates and products in Beta vulgaris: glutathione + 1-chloro-2,4-dinitrobenzene -> chloride + 2,4-dinitrophenyl-glutathione [Pradedova 2016]; glutathione + ethacrynic acid -> ? [Pradedova 2016]; glutathione + fluorodifen -> ? (i.e. 2,4-nitrophenyl 2'-nitro-alpha,alpha,alpha-trifluoro-4-tolyl ester) [Pradedova 2016]
Inhibitors (-) in Beta vulgaris: Ethacrynic acid (less than 10% residual activity at 0.5 mM) [Pradedova 2016]
Localisation in Beta vulgaris: plastid [Pradedova 2016]; vacuole [Pradedova 2016]
Source tissue in Beta vulgaris: root [Pradedova 2016]; storage parenchyma cell [Pradedova 2016]
Subunits in Beta vulgaris: x * 67000, SDS-PAGE. Enzyme isoforms are located in the region corresponding to the marker protein with a molecular mass of 67000 Da or a little below [Pradedova 2016]
pH optimum in Beta vulgaris: 7-7.5 (pH-optimum of the vacuolar enzyme) [Pradedova 2016]; 7.5 (pH-optimum of enzyme from plastid and tissue extract) [Pradedova 2016]
Substrates and products in Oncorhynchus mykiss: glutathione + 1-chloro-2,4-dinitrobenzene -> chloride + 2,4-dinitrophenyl-glutathione [Dobritzsch 2020]
Inhibitors (-) in Oncorhynchus mykiss: Ag+ [Dobritzsch 2020]
IC50 in Oncorhynchus mykiss: 0.035 mM for Ag+ (pH and temperature not specified in the publication) [Dobritzsch 2020]
Localisation in Oncorhynchus mykiss: cytosol [Ramage 1983, Dobritzsch 2020]
Source tissue in Oncorhynchus mykiss: liver [Ramage 1983]; erythrocyte [Dobritzsch 2020]
Stability in Oncorhynchus mykiss: basic forms are more stable than acidic ones [Ramage 1983]
Purification in Oncorhynchus mykiss: basic and acidic isoenzymes [Ramage 1983]
Substrates and products in Solenopsis invicta: 1-chloro-2,4-dinitrobenzene + GSH -> 1-glutathionyl-2,4-dinitrobenzene + HCl [Valles 2003]
KM in Solenopsis invicta: 0.13 mM for 1-chloro-2,4-dinitrobenzene [Valles 2003]; 0.84 mM for GSH [Valles 2003]
kcat in Solenopsis invicta: 74.5 s-1 for GSH [Valles 2003]; 74.5 s-1 for 1-chloro-2,4-dinitrobenzene [Valles 2003]
Specific activity in Solenopsis invicta: 85.1 µmol/min/mg [Valles 2003]
Subunits in Solenopsis invicta: x * 25500, SDS-PAGE [Valles 2003]
Molecular weight in Solenopsis invicta: 25500 Da (x * 25500, SDS-PAGE) [Valles 2003]
pH optimum in Solenopsis invicta: 7 [Valles 2003]
pH range in Solenopsis invicta: 5.5-8 (pH 5.5: about 35% of maximal activity, pH 8.0: about 55% of maximal activity) [Valles 2003]
pI in Solenopsis invicta: 8.5 (isoelectric focusing) [Valles 2003]
Substrates and products in Apis cerana cerana: glutathione + 1-chloro-2,4-dinitrobenzene -> chloride + 2,4-dinitrophenyl-glutathione [Diao 2006]
Localisation in Apis cerana cerana: cytosol (mainly) [Diao 2006]
Source tissue in Apis cerana cerana: abdomen (without midgut) [Diao 2006]; head [Diao 2006]; midgut [Diao 2006]; tissue distribution in adult worker bees, developmental enzyme expression, overview [Diao 2006]; thorax [Diao 2006]
pH optimum in Apis cerana cerana: 6.5 (assay at) [Diao 2006]
Temperature optimum in Apis cerana cerana: 25 °C (assay at) [Diao 2006]
Substrates and products in Liposcelis entomophila: glutathione + 1-chloro-2,4-dinitrobenzene -> S-(2,4-dinitrophenyl)glutathione + HCl [Cheng 2007]
Activators (+) in Liposcelis entomophila: chlorpyrifos (88.89% increased activity at 0.046 mM) [Cheng 2007]; dichlorvos (8.28% increased activity at 0.015 mM) [Cheng 2007]; paraoxon (11.36% increased activity at 0.15 mM) [Cheng 2007]
Inhibitors (-) in Liposcelis entomophila: dichlorvos (64.47% inhibition at 14.45 mM) [Cheng 2007]; paraoxon (49.51% inhibition at 154 mM) [Cheng 2007]
KM in Liposcelis entomophila: 3.46 mM for 1-chloro-2,4-dinitrobenzene (in phosphate buffer (0.1 M, pH 6.5), at 25°C) [Cheng 2007]; 78.76 mM for glutathione (in phosphate buffer (0.1 M, pH 6.5), at 25°C) [Cheng 2007]
Specific activity in Liposcelis entomophila: 0.0075 µmol/min/mg (using 1-chloro-2,4-dinitrobenzene as a substrate, at 25°C) [Cheng 2007]
Substrates and products in Necator americanus: glutathione + 1-chloro-2,4-dinitrobenzene -> S-(2,4-dinitrophenyl)glutathione + HCl [Zhan 2010]; recombinant isozymes GST-1, GST-2, and GST-3, expressed in Pichia pastoris, all exhibit low lipid peroxidase and glutathione-conjugating enzymatic activities but high heme-binding capacities [Zhan 2010]
Inhibitors (-) in Necator americanus: Hematin (binding by isozymes with high affinity) [Zhan 2010]
Function in Necator americanus: physiological function (the isozymes may be involved in the detoxification and/or transport of heme) [Zhan 2010]
pH optimum in Necator americanus: 6.5 (assay at) [Zhan 2010]
Temperature optimum in Necator americanus: 25 °C (assay at) [Zhan 2010]
Cloning in Necator americanus: genes Na-gst-1, Na-gst-2, and Na-gst-3, encoding isozymes GST-1, GST-2, and GST-3, phylogenetic analysis, recombinant expression in Pichia pastoris, the recombinant isozymes all exhibit low lipid peroxidase and glutathione-conjugating enzymatic activities but high heme-binding capacities [Zhan 2010]
Application in Necator americanus: medicine (the GST isozymes are useful as vaccine against hookworm infection) [Zhan 2010]
Substrates and products in Leishmania infantum: 1-chloro-2,4-dinitrobenzene + glutathione -> S-(2,4-dinitrophenyl)glutathione + HCl [Fyfe 2012]; 2-hydroxyethyl disulfide + glutathione -> ? [Fyfe 2012]; TDR1 displays weak GSTactivity with 1-chloro-2,4-dinitrobenzene, and a glutaredoxin-like thioltransferase activity, with hydroxyethyl disulfide, together with a previously noted dihydroascorbate reductase activity. The peptide substrate SQLWCLSN, with a bulky tryptophan adjacent to the cysteine, may not be optimal for binding to the sterically restricted G-I site on TDR1 leading to low deglutathionylation activity [Fyfe 2012]
Function in Leishmania infantum: evolution (TDR1 belongs to the glutathione-S-transferase (GST) superfamily) [Fyfe 2012]; physiological function (posttranslational S-glutathionylation modifications and glutaredoxin-dependent deglutathionylation participate in the regulation of metabolism and redox signalling in most organisms. Thiol-dependent reductase I, TDR1, an enzyme found in parasitic Leishmania species and Trypanosoma cruzi, is implicated in deglutathionylation and activation of antimonial prodrugs used to treat leishmaniasis. The deglutathionylation activity of TDR1 implies that glutathione itself has regulatory intracellular roles in addition to being a precursor for trypanothione, the major low mass thiol present in trypanosomatids) [Fyfe 2012]
Subunits in Leishmania infantum: trimer (structure of TDR1 reveals a unique trimer of subunits each containing two glutathione-S-transferase domains. The TDR1 subunit is constructed from two GST-like domains with a short linker region. The domains themselves consist of N-terminal glutaredoxin-like and C-terminal alpha-helical subdomains) [Fyfe 2012]
Crystal structure in Leishmania infantum: SeMet TDR1 in complex with glutathione, hanging drop vapor diffusion method, X-ray diffraction structure determination and analysis at 2.3 a resolution, single-wavelength anomalous diffraction, modeling [Fyfe 2012]
Natural substrates and products in Myathropa florea: the enzyme plays an important role in detoxification of many substances including organic pollutants and plant secondary metabolites [Vanhaelen 2004]
Substrates and products in Myathropa florea: 1-chloro-2,4-dinitrobenzene + GSH -> S-(2,4-dinitrophenyl)glutathione + HCl [Vanhaelen 2004]; 2,4-dinitro-1-iodobenzene + GSH -> S-(2,4-dinitrophenyl)glutathione + HI [Vanhaelen 2004]
KM in Myathropa florea: 0.345 mM for 2,4-dinitro-1-iodobenzene [Vanhaelen 2004]; 0.409 mM for 1-chloro-2,4-dinitrobenzene [Vanhaelen 2004]; 0.474 mM for GSH [Vanhaelen 2004]
Specific activity in Myathropa florea: 0.13 µmol/min/mg (recation with 2,4-dinitro-1-iodobenzene) [Vanhaelen 2004]; 1.79 µmol/min/mg (reaction with 1-chloro-2,4-dinitrobenzene) [Vanhaelen 2004]
Subunits in Myathropa florea: x * 26000, SDS-PAGE [Vanhaelen 2004]
Molecular weight in Myathropa florea: 26000 Da (x * 26000, SDS-PAGE) [Vanhaelen 2004]
Natural substrates and products in Syrphus ribesii: the enzyme plays an important role in detoxification of many substances including organic pollutants and plant secondary metabolites [Vanhaelen 2004]
Substrates and products in Syrphus ribesii: 1-chloro-2,4-dinitrobenzene + GSH -> S-(2,4-dinitrophenyl)glutathione + HCl [Vanhaelen 2004]; 2,4-dinitro-1-iodobenzene + GSH -> S-(2,4-dinitrophenyl)glutathione + HI [Vanhaelen 2004]
KM in Syrphus ribesii: 0.097 mM for 2,4-dinitro-1-iodobenzene [Vanhaelen 2004]; 0.294 mM for 1-chloro-2,4-dinitrobenzene [Vanhaelen 2004]; 0.384 mM for GSH [Vanhaelen 2004]
Specific activity in Syrphus ribesii: 1.27 µmol/min/mg (recation with 2,4-dinitro-1-iodobenzene) [Vanhaelen 2004]; 3.07 µmol/min/mg (reaction with 1-chloro-2,4-dinitrobenzene) [Vanhaelen 2004]
Subunits in Syrphus ribesii: x * 26000, SDS-PAGE [Vanhaelen 2004]
Molecular weight in Syrphus ribesii: 26000 Da (x * 26000, SDS-PAGE) [Vanhaelen 2004]

Enzyme: EC 2.5.1.18: glutathione transferase.
Protein in Cavia porcellus: studied in [Hayakawa 1977]
Protein in Acipenser transmontanus: alpha, mu and pi class isozymes [Donham 2005a]
Names used in Acipenser transmontanus: glutathione S-transferase [Donham 2005a]
Protein in Aspergillus nidulans: studied in [Sato 2009]
Names used in Aspergillus nidulans: glutathione S-transferase [Sato 2009]; GST [Sato 2009]
Protein in Saccharomyces cerevisiae: the single-site mutation A122C and N124A/V (but not N124S/Y/C) restores the GST activity of Ure2p protein toward 1-chloro-2,4-dinitrobenzene, while causing a substantial reduction in glutathione peroxidase activity [Zhang 2008]
Names used in Saccharomyces cerevisiae: Ure2p mutant A122C [Zhang 2008]
Protein in Dermanyssus gallinae: poultry red mite [Bartley 2015]
Names used in Dermanyssus gallinae: glutathione S-transferase [Bartley 2015]; GST-1 (isoform) [Bartley 2015]; GST-2 (isoform) [Bartley 2015]; GST-3 (isoform) [Bartley 2015]
Protein in Apis mellifera: different subspecies e.g. ligustica, anatolia, and caucasia [Diao 2006]
Names used in Apis mellifera: glutathione S-transferase [Diao 2006]; GST [Diao 2006]
Protein in Phytophthora infestans: gstt1 (A0AEF0) (theta class isozyme, GSTT1, gene gstt1) [Bryant 2006]
Names used in Phytophthora infestans: GST [Bryant 2006]; cf. EC 1.11.1.9 [Bryant 2006]
Protein in Canis lupus familiaris: beagle dogs [Cannady 2006]
Names used in Canis lupus familiaris: cGST [Cannady 2006]; glutathione S-transferase [Cannady 2006]
Protein in Micromelalopha troglodyta: studied in [Tang 2008]
Names used in Micromelalopha troglodyta: glutathione S-transferase [Tang 2008]; GST [Tang 2008]
Protein in Paragonimus westermani: studied in [Kim 2007]
Names used in Paragonimus westermani: 26GST [Kim 2007]; class mu glutathione S-transferase [Kim 2007]
Protein in Caretta caretta: studied in [Richardson 2009]
Protein in Chelonia mydas: studied in [Richardson 2009]
Protein in Eretmochelys imbricata: studied in [Richardson 2009]
Protein in Lepidochelys olivacea: studied in [Richardson 2009]
Protein in Beta vulgaris: studied in [Pradedova 2016]
Names used in Beta vulgaris: GST [Pradedova 2016]
Protein in Oncorhynchus mykiss: rainbow trout [Ramage 1983]; studied in [Dobritzsch 2020]
Names used in Oncorhynchus mykiss: glutathione S-transferase [Dobritzsch 2020]; GST [Dobritzsch 2020]
Protein in Solenopsis invicta: studied in [Valles 2003]
Protein in Apis cerana cerana: studied in [Diao 2006]
Names used in Apis cerana cerana: glutathione S-transferase [Diao 2006]; GST [Diao 2006]
Protein in Liposcelis entomophila: studied in [Cheng 2007]
Names used in Liposcelis entomophila: glutathione S-transferase [Cheng 2007]; GST [Cheng 2007]
Protein in Necator americanus: gst-1 (D3U1A5) (genes Na-gst-1, Na-gst-2, and Na-gst-3 encoding isozymes GST-1, GST-2, and GST-3) [Zhan 2010]
Names used in Necator americanus: glutathione S-transferase [Zhan 2010]; GST [Zhan 2010]; the Necator americanus GST isozymes belong to a nematode-specific nu-class GST family [Zhan 2010]
Protein in Leishmania infantum: studied in [Fyfe 2012]
Names used in Leishmania infantum: glutathione-S-transferase [Fyfe 2012]; GST [Fyfe 2012]; TDR1 [Fyfe 2012]; thiol-dependent reductase I [Fyfe 2012]
Protein in Myathropa florea: studied in [Vanhaelen 2004]
Protein in Syrphus ribesii: studied in [Vanhaelen 2004]

References:
[Ramage 1983] Ramage, P.I.N.; Nimmo, I.A. The purification of the hepatic glutathione S-transferases of rainbow trout by glutathione affinity chromatography alters their isoelectric behaviour (1983), Biochem. J., 211, 523-526.
[Hayakawa 1977] Hayakawa, T.; Myokei, Y.; Yagi, H.; Jerina, D.M. Purification and some properties of glutathione-S-epoxide transferase from guinea pig liver (1977), J. Biochem., 82, 407-415.
[Vanhaelen 2004] Vanhaelen, N.; Francis, F.; Haubruge, E. Purification and characterization of glutathione S-transferases from two syrphid flies (Syrphus ribesii and Myathropa florea) (2004), Comp. Biochem. Physiol. B, 137B, 95-100.
[Valles 2003] Valles, S.M.; Perera, O.P.; Strong, C.A. Purification, biochemical characterization, and cDNA cloning of a glutathione S-transferase from the red imported fire ant, Solenopsis invicta (2003), Insect Biochem. Mol. Biol., 33, 981-988.
[Donham 2005a] Donham, R.T.; Morin, D.; Jewell, W.T.; Burns, S.A.; Mitchell, A.E.; Lame, M.W.; Segall, H.J.; Tjeerdema, R.S. Characterization of glutathione S-transferases in juvenile white sturgeon (2005), Aquat. Toxicol., 71, 203-214.
[Diao 2006] Diao, Q.; Yuan, K.; Liang, P.; Gao, X. Tissue distribution and properties of glutathione S-transferases in Apis cerana cerana Fabricius and Apis mellifera ligustica Spinola (2006), J. Apic. Res., 45, 145-152.
[Bryant 2006] Bryant, D.; Cummins, I.; Dixon, D.P.; Edwards, R. Cloning and characterization of a theta class glutathione transferase from the potato pathogen Phytophthora infestans (2006), Phytochemistry, 67, 1427-1434.
[Cannady 2006] Cannady, E.A.; Chien, C.; Jones, T.M.; Borel, A.G. In vitro metabolism of the epoxide substructure of cryptophycins by cytosolic glutathione S-transferase: species differences and stereoselectivity (2006), Xenobiotica, 36, 659-670.
[Tang 2008] Tang, F.; Zhang, X.; Liu, Y.; Gao, X. Tissue distribution and properties of glutathione S-transferases in Micromelalopha troglodyta (Lepidoptera: Notodontidae) (2008), J. Entomol. Sci., 43, 268-278.
[Zhang 2008] Zhang, Z.R.; Bai, M.; Wang, X.Y.; Zhou, J.M.; Perrett, S. Restoration of glutathione transferase activity by single-site mutation of the yeast prion protein Ure2 (2008), J. Mol. Biol., 384, 641-651.
[Kim 2007] Kim, T.Y.; Lee, J.Y.; Kim, T.I.; Moon, K.H.; Kang, S.Y.; Hong, S.J. Molecular cloning and enzymatic characterization of a class mu glutathione S-transferase of Paragonimus westermani (2007), Parasitol. Res., 101, 1225-1231.
[Cheng 2007] Cheng, W.; Dou, W.; Chai, Y.; Wang, J. Comparison of biochemical and toxicological characterizations of glutathione S-transferases and superoxide dismutase between Liposcelis bostrychophila Badonnel and L. entomophila (Enderlein) (Psocoptera: Liposcelididae) (2007), Pestic. Biochem. Physiol., 89, 151-157.
[Richardson 2009] Richardson, K.L.; Gold-Bouchot, G.; Schlenk, D. The characterization of cytosolic glutathione transferase from four species of sea turtles: Loggerhead (Caretta caretta), green (Chelonia mydas), olive ridley (Lepidochelys olivacea), and hawksbill (Eretmochelys imbricata) (2009), Comp. Biochem. Physiol. C, 150, 279-284.
[Zhan 2010] Zhan, B.; Perally, S.; Brophy, P.M.; Xue, J.; Goud, G.; Liu, S.; Deumic, V.; de Oliveira, L.M.; Bethony, J.; Bottazzi, M.E.; Jiang, D.; Gillespie, P.; Xiao, S.H.; Gupta, R.; Loukas, A.; Ranjit, N.; Lustigman, S.; Oksov, Y.; Hotez, P. Molecular cloning, biochemical characterization, and partial protective immunity of the heme-binding glutathione S-transferases from the human hookworm Necator americanus (2010), Infect. Immun., 78, 1552-1563.
[Sato 2009] Sato, I.; Shimizu, M.; Hoshino, T.; Takaya, N. The glutathione system of Aspergillus nidulans involves a fungus-specific glutathione S-transferase (2009), J. Biol. Chem., 284, 8042-8053.
[Fyfe 2012] Fyfe, P.K.; Westrop, G.D.; Silva, A.M.; Coombs, G.H.; Hunter, W.N. Leishmania TDR1 structure, a unique trimeric glutathione transferase capable of deglutathionylation and antimonial prodrug activation (2012), Proc. Natl. Acad. Sci. USA, 109, 11693-11698.
[Bartley 2015] Bartley, K.; Wright, H.W.; Bull, R.S.; Huntley, J.F.; Nisbet, A.J. Characterisation of Dermanyssus gallinae glutathione S-transferases and their potential as acaricide detoxification proteins (2015), Parasit. Vectors, 8, 350.
[Pradedova 2016] Pradedova, E.; Nimaeva, O.; Truchan, I.; Salyaev, R. Glutathione transferase activity of vacuoles, plastids, and tissue extracts of red beetroot (2016), Biochemistry (Moscow) Suppl. Ser. A Membr. Cell Biol., 10, 223-232 .
[Dobritzsch 2020] Dobritzsch, D.; Grancharov, K.; Hermsen, C.; Krauss, G.J.; Schaumloeffel, D. Inhibitory effect of metals on animal and plant glutathione transferases (2020), J. Trace Elem. Med. Biol., 57, 48-56 .